MNXR148890: reaction in the MetaNetX namespace

Reaction: CMP (MNXM1103302) + a ganglioside GT1a (d18:1(4E)) (MNXM5618) = CMP-N-acetylneuraminate (MNXM728327) + GD1a (MNXM729484)
Not balanced or not checked.
Compounds:
- CMP (MNXM1103302; chebi:60377), C9H12N3O8P, charge -2, SMILES NC1=NC(=O)N([C@@H]2O[C@H](COP(=O)([O-])[O-])[C@@H](O)[C@H]2O)C=C1
- a ganglioside GT1a (d18:1(4E)) (MNXM5618; chebi:78447), C78H127N5O47*, charge -3, SMILES [*]C(=O)N[C@@H](CO[C@@H]1O[C@H](CO)[C@@H](O[C@@H]2O[C@H](CO)[C@H](O[C@@H]3O[C@H](CO)[C@H](O)[C@H](O[C@@H]4O[C@H](CO)[C@H](O)[C@H](O[C@]5(C(=O)[O-])C[C@H](O)[C@@H](NC(C)=O)[C@H]([C@H](O)[C@@H](CO)O[C@]6(C(=O)[O-])C[C@H](O)[C@@H](NC(C)=O)[C@H]([C@H](O)[C@H](O)CO)O6)O5)[C@H]4O)[C@H]3NC(C)=O)[C@H](O[C@]3(C(=O)[O-])C[C@H](O)[C@@H](NC(C)=O)[C@H]([C@H](O)[C@H](O)CO)O3)[C@H]2O)[C@H](O)[C@H]1O)[C@H](O)/C=C/CCCCCCCCCCCCC
- CMP-N-acetylneuraminate (MNXM728327; keggG:G10616)
- GD1a (MNXM729484; keggG:G00111), C67H113N4O39*, charge 0, SMILES [*]C(=O)N[C@@H](CO[C@@H]1O[C@H](CO)[C@@H](O[C@@H]2O[C@H](CO)[C@H](O[C@@H]3O[C@H](CO)[C@H](O)[C@H](O[C@@H]4O[C@H](CO)[C@H](O)[C@H](O[C@]5(C(=O)O)C[C@H](O)[C@@H](NC(C)=O)[C@H]([C@H](O)[C@H](O)CO)O5)[C@H]4O)[C@H]3NC(C)=O)[C@H](O[C@]3(C(=O)O)C[C@H](O)[C@@H](NC(C)=O)[C@H]([C@H](O)[C@H](O)CO)O3)[C@H]2O)[C@H](O)[C@H]1O)[C@H](O)/C=C/CCCCCCCCCCCCC
EC numbers: 2.4.99.-

The same reaction in each source database:
- KEGG R05943: CMP-N-acetylneuraminate + GD1a <=> CMP + GT1a
